MNXR110845: L-iditol:NAD+ 2-oxidoreductase

Reaction: NADH + alpha-L-sorbopyranose + H(+) = L-iditol + NAD(+)
Mass and charge balanced.
Compounds:
- NADH (MNXM10; chebi:57945), C21H27N7O14P2, charge -2, SMILES NC(=O)C1=CN([C@@H]2O[C@H](COP(=O)([O-])OP(=O)([O-])OC[C@H]3O[C@@H](N4C=NC5=C4N=CN=C5N)[C@H](O)[C@@H]3O)[C@@H](O)[C@H]2O)C=CC1
- alpha-L-sorbopyranose (MNXM1364097; chebi:10295), C6H12O6, charge 0, SMILES OC[C@@]1(O)OC[C@H](O)[C@@H](O)[C@@H]1O
- H(+) (MNXM1; mnx:PROTON), H, charge 1, SMILES [H+]
- L-iditol (MNXM3633; chebi:18202), C6H14O6, charge 0, SMILES OC[C@H](O)[C@@H](O)[C@H](O)[C@@H](O)CO
- NAD(+) (MNXM8; chebi:57540), C21H26N7O14P2, charge -1, SMILES NC(=O)C1=CC=C[N+]([C@@H]2O[C@H](COP(=O)([O-])OP(=O)([O-])OC[C@H]3O[C@@H](N4C=NC5=C4N=CN=C5N)[C@H](O)[C@@H]3O)[C@@H](O)[C@H]2O)=C1
EC numbers: 1.1.1.12 (L-arabinitol 4-dehydrogenase); 1.1.1.14 (L-iditol 2-dehydrogenase)

The same reaction in each source database:
- KEGG R07145 (L-iditol:NAD+ 2-oxidoreductase): L-Iditol + NAD+ <=> L-Sorbose + NADH + H+
- SABIO-RK 608: NAD+ + L-Iditol = NADH + H+ + L-Sorbose
- ModelSEED rxn04943 (L-iditol:NAD+ 2-oxidoreductase; L-iditol (sorbitol) dehydrogenase; L-iditol 2-dehydrogenase; L-iditol:NAD+ 5-oxidoreductase; L-iditol:NAD+ oxidoreductase; NAD+-dependent sorbitol dehydrogenase; NAD+-sorbitol dehydrogenase; R07145; glucitol dehydrogenase; polyol dehydrogenase; sorbitol dehydrogenase): NAD + L-Iditol = NADH + H+ + L-Sorbose
- VMH RE1317C: Nicotinamide adenine dinucleotide + L-Iditol => h + Nicotinamide adenine dinucleotide - reduced + L-Sorbose
